Dual specificity mitogen-activated protein kinase kinase 4 + Phosphate (Dual specificity mitogen-activated protein kinase kinase 4, MAP2K4, UniProt P45985)

Organism: Homo sapiens
Cofactors: Phosphate
EC: 2.7.12.2

Function:
Dual specificity protein kinase which acts as an essential component of the MAP kinase signal transduction pathway. Essential component of the stress-activated protein kinase/c-Jun N-terminal kinase (SAP/JNK) signaling pathway. With MAP2K7/MKK7, is the one of the only known kinase to directly activate the stress-activated protein kinase/c-Jun N-terminal kinases MAPK8/JNK1, MAPK9/JNK2 and MAPK10/JNK3. MAP2K4/MKK4 and MAP2K7/MKK7 both activate the JNKs by phosphorylation, but they differ in their preference for the phosphorylation site in the Thr-Pro-Tyr motif. MAP2K4 shows preference for phosphorylation of the Tyr residue and MAP2K7/MKK7 for the Thr residue. The phosphorylation of the Thr residue by MAP2K7/MKK7 seems to be the prerequisite for JNK activation at least in response to proinflammatory cytokines, while other stimuli activate both MAP2K4/MKK4 and MAP2K7/MKK7 which synergistically phosphorylate JNKs. MAP2K4 is required for maintaining peripheral lymphoid homeostasis. The MKK/JNK signaling pathway is also involved in mitochondrial death signaling pathway, including the release cytochrome c, leading to apoptosis. Whereas MAP2K7/MKK7 exclusively activates JNKs, MAP2K4/MKK4 additionally activates the p38 MAPKs MAPK11, MAPK12, MAPK13 and MAPK14.

Reactions it takes part in:
[Tumor necrosis factor ligand superfamily member 6:Tumor necrosis factor receptor superfamily member 6 (FAS):Fas associated factor 1:FAS-associated death domain protein:Death domain-associated protein 6:Caspase-10] => Dual specificity mitogen-activated protein kinase kinase 4 + Phosphate

Regulation:
Mitogen-activated protein kinase kinase kinase 1 activates (+) Dual specificity mitogen-activated protein kinase kinase 4 + Phosphate
Dual specificity mitogen-activated protein kinase kinase 4 + Phosphate activates (+) Mitogen-activated protein kinase 8
Mitogen-activated protein kinase kinase kinase 1 with phosphate activates (+) Dual specificity mitogen-activated protein kinase kinase 4 + Phosphate
Death domain-associated protein 6 activates (+) Dual specificity mitogen-activated protein kinase kinase 4 + Phosphate
Mitogen-activated protein kinase kinase kinase 7 activates (+) Dual specificity mitogen-activated protein kinase kinase 4 + Phosphate
Dual specificity mitogen-activated protein kinase kinase 4 + Phosphate activates (+) Mitogen-activated protein kinase 8 with Phosphate